MNXR144085: reaction in the MetaNetX namespace

Reaction: O2 + 2 (+)-piperitol = 2 Sesamolinol
Mass and charge balanced.
EC numbers: 1.13.12

The same reaction in each source database:
- MetaCyc RXN-8703: 2 (+)-piperitol + dioxygen => 2 (+)-sesamolinol
- ModelSEED rxn46970: O2 + 2 (+)-piperitol = 2 (+)-sesamolinol
